Organism: Saccharolobus islandicus (strain M.14.25 / Kamchatka #1) (Sulfolobus islandicus)

Sub-pathway: UDP from UMP (UMPK route)
Step 1 of 1: Uridylate kinase, gene pyrH (M1425_1247), UniProt C3MYM3, EC 2.7.4.22
  UMP + ATP = UDP + ADP [RHEA:24400]
  Regulation: Inhibited by UTP.
  Location: Cytoplasm
  Function: Catalyzes the reversible phosphorylation of UMP to UDP.
  Evidence for the pathway: by sequence model

Pathway: CTP biosynthesis via de novo pathway (pyrimidine metabolism) in Saccharolobus islandicus (strain M.14.25 / Kamchatka #1) (Sulfolobus islandicus).
